betaxanthin biosynthesis (via dopaxanthin) (MetaCyc pathway; reactions matched in BKMS-react)

1. L-Tyrosine + Betalamic acid <=> Portulacaxanthin II + H2O
   enzyme:  (EC SPONTANEOUS)
   note: spontaneous; natural substrates
   ids: KEGG R08825; MetaCyc RXN-8487
2. 3,4-Dihydroxy-L-phenylalanine + Betalamic acid <=> Dopaxanthin + H2O
   enzyme:  (EC SPONTANEOUS)
   note: spontaneous; natural substrates
   ids: KEGG R08827; MetaCyc RXN-8491
3. 2 Dopaxanthin + Oxygen <=> 2 Dopaxanthin quinone + 2 H2O
   enzyme:  (EC 1.10.3); tyrosinase (EC 1.14.18.1) [Homo sapiens TYR; Mus musculus Tyr]
   note: natural substrates
   ids: KEGG R08828; MetaCyc RXN-8489; SABIO-RK 8187
4. portulacaxanthin II + dioxygen + L-ascorbate = dopaxanthin + H2O + dehydroascorbate
   enzyme:  (EC 1.14.17)
   note: natural substrates
   ids: MetaCyc RXN-8488
5. Dopaxanthin quinone <=> Betanidin
   enzyme:  (EC SPONTANEOUS)
   note: spontaneous; natural substrates
   ids: KEGG R08829; MetaCyc RXN-8490
Gene names in square brackets are Swiss-Prot proteins with that EC number.